Relations of Homo sapiens BTN2A1 in Comparative Toxicogenomics Database, through Pathway Commons

BTN2A1 is affected by 2-methylcholine [PMID 21179406]; 3,3',5-triiodo-L-thyronine [PMID 23397585]; N(alpha)-methyl-L-tryptophan [PMID 31054353]; acrylamide [PMID 32763439]; all-trans-retinoic acid [PMID 33167477]; aristolochic acid A [PMID 33212167]; benzo[a]pyrene [PMID 21632981]; butanal [PMID 26079696]; cadmium atom [PMID 24376830]; cisplatin [PMID 27392435]; cyclosporin A [PMID 20106945, 25562108]; ethyl methanesulfonate [PMID 23649840]; formaldehyde [PMID 23649840]; hydroquinone O-beta-D-glucopyranoside [PMID 17103032]; methyl methanesulfonate [PMID 23649840]; pentanal [PMID 26079696]; urethane [PMID 28818685]; valproic acid [PMID 23179753, 25979313, 28001369]; versicolorin A [PMID 32106047].